# SMAD4 (SMAD family member 4)

Organism: Homo sapiens
Source: HTRIdb
Content: experimentally verified transcription factor binding to human genes, grouped by technique and paper

Electrophoretic Mobility Shift Assay, PMID 10823886 (1):
- SMAD7 (SMAD family member 7)

Electrophoretic Mobility Shift Assay, PMID 11278818 (1):
BGLAP

Electrophoretic Mobility Shift Assay, PMID 21393444 (1):
- POR (cytochrome p450 oxidoreductase)
